Relations of Homo sapiens GAK in Comparative Toxicogenomics Database, through Pathway Commons
This database curates links between chemicals and genes. Its gene-to-gene pairs are inferred by rule, often only because both genes are linked to the same chemical, so the cited papers may not show a direct effect.

GAK has its expression controlled by INS [PMID 28628672].
GAK has its state changed by OGA.
GAK is affected by 2,2',4,4'-Tetrabromodiphenyl ether [PMID 31675489]; 2,4,6-tribromophenol [PMID 31675489]; 2,4-dibromophenyl 2,4,6-tribromophenyl ether [PMID 31675489]; 3-isobutyl-1-methyl-7H-xanthine [PMID 28628672]; 4,4'-sulfonyldiphenol [PMID 28628672]; 4-hydroxynon-2-enal [PMID 12419474]; Aflatoxin B2 alpha [PMID 30157460]; Arsenic [PMID 25304211]; Arsenic Trioxide [PMID 20458559]; CGP 52608 [PMID 28238834]; FR900359 [PMID 37730182]; L-ascorbic acid [PMID 16443354]; N(alpha)-methyl-L-tryptophan [PMID 31054353]; Vitamin E [PMID 19244175]; aflatoxin B1 [PMID 27153756]; all-trans-retinoic acid [PMID 16443354]; amosite asbestos [PMID 29626692]; aristolochic acid A [PMID 33212167]; baricitinib [PMID 32113509]; benzo[a]pyrene [PMID 27901495]; benzo[a]pyrene diol epoxide I [PMID 19150397]; benzo[e]pyrene [PMID 30157460]; bisphenol A [PMID 25181051, 31601247, 31675489, 33670352]; bisphenol F [PMID 28628672]; crocidolite asbestos [PMID 29626692].
GAK is affected by cyclosporin A [PMID 25562108]; dexamethasone [PMID 28628672]; disodium selenite [PMID 18175754]; doxorubicin [PMID 29803840]; enzyme inhibitor [PMID 23301498]; fulvestrant [PMID 31601247]; indometacin [PMID 28628672]; ivermectin [PMID 32959892]; methapyrilene [PMID 30157460]; ozone [PMID 35430440]; sodium arsenite [PMID 21925251]; tert-butyl hydroperoxide [PMID 12419474].
GAK is in a complex with RORA.